EC 3.8.1.2: (S)-2-haloacid dehalogenase

Reaction catalysed:
- an (S)-2-haloacid + H2O = a (2R)-2-hydroxycarboxylate + a halide anion + H(+)
Other names: 2-haloacid dehalogenase; 2-haloacid halidohydrolase; 2-haloalkanoic acid dehalogenase; 2-haloalkanoid acid halidohydrolase; 2-halocarboxylic acid dehalogenase II; DL-2-haloacid dehalogenase; halocarboxylic acid halidohydrolase; L-2-haloacid dehalogenase; L-DEX
Comments:
- Acts on acids of short chain lengths, C2 to C4, with inversion of configuration at C-2 (see also EC 3.8.1.9, EC 3.8.1.10 and EC 3.8.1.11).
Class: Hydrolases (EC 3.-.-.-) > Acting on halide bonds (EC 3.8.-.-) > In C-halide compounds (EC 3.8.1.-)
Rhea reactions: an (S)-2-haloacid + H2O = a (2R)-2-hydroxycarboxylate + a halide anion + H(+) (RHEA:11192)

Swiss-Prot proteins (9 in 7 organisms):
- Agrobacterium tumefaciens (strain RS5): P60527
- Burkholderia cepacia (Pseudomonas cepacia): hdl IVa (Q51645)
- Pseudomonas fluorescens: dhl VII (Q59666)
- Pseudomonas putida (Arthrobacter siderocapsulatus): dehH109 (Q59728), hadL (Q52087)
- Pseudomonas sp. (strain CBS-3): P24069, P24070
- Pseudomonas sp. (strain YL): Q53464
- Xanthobacter autotrophicus: dhlB (Q60099)
